Carbon fixation in photosynthetic organisms /// Citrate cycle (TCA cycle) /// Glycolysis / Gluconeogenesis /// Pyruvate metabolism in an organism that the file does not name
Subsystem of OptFlux repository model iCM925, a genome-scale metabolic model of an organism that the file does not name. It holds 1 reaction and 1 gene.

1. Phosphoenolpyruvate carboxykinase, EC 4.1.1.49
   atp + oaa → adp + co2 + pep  (cytoplasm)
   Genes: Cbei_1025